Organism: Homo sapiens
Source: CollecTRI2
Regulator class: DNA-binding transcription factor
Content: signed links from curated resources and from text mining of abstracts (ExTRI2); counts in brackets are statements of an increase or a decrease

Activated targets (8):
- GBA1 (glucosylceramidase beta 1): ExTRI2; PMID 38203497
- INSM1 (INSM transcriptional repressor 1): ExTRI2; PMID 32284543
- IRF8 (interferon regulatory factor 8): ExTRI2; PMID 34958351
- KDM1A (lysine demethylase 1A): ExTRI2; PMID 32284543
- MYC (MYC proto-oncogene, bHLH transcription factor): ExTRI2; PMID 24509714
- RCOR2 (REST corepressor 2): ExTRI2; PMID 32284543
- SLC2A1 (solute carrier family 2 member 1): ExTRI2; PMID 36965420
- TERT (telomerase reverse transcriptase): ExTRI2; PMID 12077335

Repressed targets (2):
- CIITA (class II major histocompatibility complex transactivator): ExTRI2 (0 up, 2 down); PMID 12107114
- KCNQ4 (potassium voltage-gated channel subfamily Q member 4): ExTRI2, GEREDB; PMID 9126484, 10571947

Targets with no sign in the literature, given a positive sign by the database's default rules (7):
- ASCL1 (achaete-scute family bHLH transcription factor 1): ExTRI2; PMID 12107114
- CCL15 (C-C motif chemokine ligand 15): ExTRI2; PMID 12782599
- CSNK1A1 (casein kinase 1 alpha 1): ExTRI2; PMID 30598450
- MDM2 (MDM2 proto-oncogene): ExTRI2; PMID 30598450
- MFSD2A (MFSD2 lysolipid transporter A, lysophospholipid): ExTRI2; PMID 21736709
- ODC1 (ornithine decarboxylase 1): ExTRI2; PMID 30404920
- RLF (RLF zinc finger): ExTRI2; PMID 1649386

Regulator: MYCL (MYCL proto-oncogene, bHLH transcription factor)
